# EP1
Organism: Arabidopsis thaliana

Receptors in cell-cell communication lists:
- ARCK1: listed by PlantPhoneDB; from STRING
- AT4G00960: listed by PlantPhoneDB; from STRING
- CAM1 (Calmodulin-1): listed by PlantPhoneDB; from BIOGRID; from interactome2.0
- CAM7 (Calmodulin-7): listed by PlantPhoneDB; from IntAct; from BIOGRID; from interactome2.0
- CRK2 (Cysteine-rich receptor-like protein kinase 2): listed by PlantPhoneDB; from STRING